EC 2.5.1.34: 4-dimethylallyltryptophan synthase (BRENDA) (part 2 of 3)
Reaction: dimethylallyl diphosphate + L-tryptophan = diphosphate + 4-(3-methylbut-2-enyl)-L-tryptophan
kcat in Aspergillus fumigatus: 0.0533 s-1 for 6-methyl-DL-tryptophan (in 50 mM Tris/HCl (pH 7.5) with 5 mM CaCl2) [Steffan 2007]; 0.0683 s-1 for 5-methyl-DL-tryptophan (in 50 mM Tris/HCl (pH 7.5) with 5 mM CaCl2) [Steffan 2007]; 0.1033 s-1 for alpha-methyl-DL-tryptophan (in 50 mM Tris/HCl (pH 7.5) with 5 mM CaCl2) [Steffan 2007]; 0.1267 s-1 for 7-methyl-DL-tryptophan (in 50 mM Tris/HCl (pH 7.5) with 5 mM CaCl2) [Steffan 2007]; 0.1367 s-1 for L-tryptophan methyl ester (in 50 mM Tris/HCl (pH 7.5) with 5 mM CaCl2) [Steffan 2007]; 0.165 s-1 for 5-hydroxy-L-tryptophan (in 50 mM Tris/HCl (pH 7.5) with 5 mM CaCl2) [Steffan 2007]; 0.252 s-1 for N-methyl-L-tryptophan (in 50 mM Tris/HCl (pH 7.5) with 5 mM CaCl2) [Steffan 2007]; 0.2667 s-1 for L-tryptophan (in 50 mM Tris/HCl (pH 7.5) with 5 mM CaCl2) [Steffan 2007]; 0.2683 s-1 for Indole-3-propionic acid (in 50 mM Tris/HCl (pH 7.5) with 5 mM CaCl2) [Steffan 2007]; 0.3767 s-1 for L-beta-homotryptophan (in 50 mM Tris/HCl (pH 7.5) with 5 mM CaCl2) [Steffan 2007]; 0.00106 s-1 for cyclo-L-tryptophan-glycine [Steffan 2009]; 0.00113 s-1 for cyclo-L-tryptophan-L-proline [Steffan 2009]; 0.0017 s-1 for cyclo-L-tryptophan-L-tyrosine [Steffan 2009]; 0.0017 s-1 for cyclo-L-tryptophan-L-leucine [Steffan 2009]; 0.0021 s-1 for cyclo-L-tryptophan-L-tryptophan [Steffan 2009]; 0.26 s-1 for L-tryptophan [Steffan 2009]; 0.001 s-1 for L-tryptophan (below, mutant E89A, pH and temperature not specified in the publication) [Luk 2011]; 0.001 s-1 for dimethylallyl diphosphate (below, mutant E89A, pH and temperature not specified in the publication) [Luk 2011]; 0.015 s-1 for L-tryptophan (mutant E89Q, pH and temperature not specified in the publication) [Luk 2011]; 0.015 s-1 for dimethylallyl diphosphate (mutant E89Q, pH and temperature not specified in the publication) [Luk 2011]; 0.023 s-1 for L-tryptophan (mutant K174A, pH and temperature not specified in the publication) [Luk 2011]; 0.023 s-1 for dimethylallyl diphosphate (mutant K174A, pH and temperature not specified in the publication) [Luk 2011]; 0.39 s-1 for L-tryptophan (mutant K174Q, pH and temperature not specified in the publication) [Luk 2011]; 0.39 s-1 for dimethylallyl diphosphate (mutant K174Q, pH and temperature not specified in the publication) [Luk 2011]; 0.47 s-1 for L-tryptophan (wild-type enzyme, pH and temperature not specified in the publication) [Luk 2011]; 0.47 s-1 for dimethylallyl diphosphate (wild-type enzyme, pH and temperature not specified in the publication) [Luk 2011]
kcat in Aspergillus fumigatus: 0.009 s-1 for methylallyl diphosphate (37°C, pH not specified in the publication) [Liebhold 2012]; 0.011 s-1 for 2-pentenyl diphosphate (37°C, pH not specified in the publication) [Liebhold 2012]; 0.0016 s-1 for ent-ardeemin fumiquinazoline (pH 7.5, 37°C, wild-type enzyme) [Mai 2016]; 0.009 s-1 for ardeemin fumiquinazoline (pH 7.5, 37°C, wild-type enzyme) [Mai 2016]; 0.009 s-1 for dia-ardeemin fumiquinazoline (pH 7.5, 37°C, wild-type enzyme) [Mai 2016]; 0.043 s-1 for L-abrine (pH 7.5, 37°C) [Miyamoto 2014]; 0.108 s-1 for L-tryptophan (pH 7.5, 37°C) [Miyamoto 2014]; 0.117 s-1 for L-tryptophan methyl ester (pH 7.5, 37°C) [Miyamoto 2014]; 0.125 s-1 for 5-methyl-DL-tryptophan (pH 7.5, 37°C) [Miyamoto 2014]; 0.917 s-1 for dimethylallyl diphosphate (pH 7.5, 37°C) [Miyamoto 2014]; 0.0065 s-1 for L-m-tyrosine (pH 7.5, 37°C, recombinant enzyme) [Fan 2015c]; 0.29 s-1 for L-o-tyrosine (pH 7.5, 37°C, recombinant enzyme) [Fan 2015c]; 0.02 s-1 for cyclo-L-Trp-Gly (mutant enzyme R244L, pH 7.5, 37°C) [Fan 2016]; 0.032 s-1 for cyclo-L-Trp-L-Trp (mutant enzyme R244M, pH 7.5, 37°C) [Fan 2016]; 0.032 s-1 for cyclo-L-Trp-L-Phe (mutant enzyme R244Y, pH 7.5, 37°C) [Fan 2016]; 0.038 s-1 for cyclo-D-Trp-L-Tyr (mutant enzyme R244L, pH 7.5, 37°C) [Fan 2016]; 0.087 s-1 for cyclo-L-Trp-L-Pro (mutant enzyme R244L, pH 7.5, 37°C) [Fan 2016]; 0.093 s-1 for cyclo-L-Trp-L-Leu (mutant enzyme R244Y, pH 7.5, 37°C) [Fan 2016]; 0.107 s-1 for cyclo-L-Trp-D-Pro (mutant enzyme R244L, pH 7.5, 37°C) [Fan 2016]
kcat/KM in Aspergillus fumigatus: 21 mM-1 s-1 for cyclo-L-tryptophan-L-proline [Steffan 2009]; 24 mM-1 s-1 for cyclo-L-tryptophan-glycine [Steffan 2009]; 39.33 mM-1 s-1 for L-tryptophan [Steffan 2009]; 48 mM-1 s-1 for cyclo-L-tryptophan-L-tyrosine [Steffan 2009]; 66.5 mM-1 s-1 for cyclo-L-tryptophan-L-tryptophan [Steffan 2009]; 122 mM-1 s-1 for cyclo-L-tryptophan-L-leucine [Steffan 2009]; 0.198 mM-1 s-1 for 2-pentenyl diphosphate (37°C, pH not specified in the publication) [Liebhold 2012]; 0.232 mM-1 s-1 for methylallyl diphosphate (37°C, pH not specified in the publication) [Liebhold 2012]; 0.0072 mM-1 s-1 for L-m-tyrosine (pH 7.5, 37°C, recombinant enzyme) [Fan 2015c]; 0.617 mM-1 s-1 for L-o-tyrosine (pH 7.5, 37°C, recombinant enzyme) [Fan 2015c]
Function in Aspergillus fumigatus: evolution (FgaPT2 belongs to the DMATS superfamily) [Yu 2011]; metabolism (the enzyme catalyzes the first step of ergot alkaloid biosynthesis) [Luk 2011]; evolution (the enzyme belongs to the DMATS superfamily. The members of the DMATS superfamily contain no DDxxD motifs, which are essential for binding of prenyl diphosphate via metal ions, for example, Mg2+ or Mn2+, in trans prenyltransferases) [Yu 2012]; evolution (the enzyme belongs to the dimethylallyl-tryptophan synthase, DMATS, superfamily) [Liebhold 2012]; evolution (4-DMATS follows a mechanism that involves initial ion pair formation followed by a reverse prenylation at the nucleophilic C-3 position. Generation of the C-4 normal prenylated intermediate and deprotonation rearomatizes the indole ring. The enzyme tryprostatin B synthase (FtmPT1) catalyzes the normal C-2 prenylation of the indole ring in brevianamide F (cyclo-L-Trp-L-Pro). It shares high structural homology with 4-DMATS, and catalyzes a reaction in favor of an initial C-3 prenylation (either normal or reverse) followed by carbo cation rearrangements to give product. The concept of a common intermediate that partitions to different products via rearrangements can help to explain how these evolutionarily related enzymes can prenylate different positions on the indole ring) [Mahmoodi 2013]; key active site residues are Glu89 and Lys174 [Mahmoodi 2013]; metabolism (dimethylallyltryptophan synthases (DMATSs) catalyze regiospecific transfer reactions of a prenyl moiety from dimethylallyl diphosphate to various positions of the indole ring of tryptophan. The 4-DMATS enzyme FgaPT2 is involved in biosynthesis of fumigaclavine C) [Mai 2016]; possibility of producing prenylated analogues of ardeemin fumiquinazoline, a precursor of the multidrug resistance (MDR) export pump inhibitor ardeemin, by using dimethylallydiphosphate transferase enzymes, e.g. 4-DMATS, docking study of FgaPT2 with ardeemin fumiquinazoline and its stereoisomers, overview [Mai 2016]; evolution (the enzyme is part of the DMATS superfamily) [Fan 2015a, Fan 2015c]; evolution (Trp-DMATS is capable of catalyzing prenylation without the requirement of Mg2+, a unique characteristic that distinguishes the Trp-DMATS family of prenyl transferases) [Miyamoto 2014]; comparison of the three-dimensional structural models of 7-DMATSNeo from Neosartorya sp. with FgaPT2 (4-DMATS) from Aspergillus fumigatus [Miyamoto 2014]; physiological function (FgaPT2 plays a role in the first pathway-specific enzyme during ergot alkaloids biosynthesis and catalyzes the regular prenylation of L-tryptophan at the C4 position) [Miyamoto 2014]
Function in Aspergillus fumigatus: metabolism (the enzyme is involved in the biosynthesis of fumigaclavine C) [Fan 2015c]; metabolism (the enzyme is involved is in the biosynthesis of the ergot alkaloids fumigaclavines) [Fan 2016]
Localisation in Aspergillus fumigatus: soluble [Unsoeld 2005]
Source tissue in Aspergillus fumigatus: mycelium [Yu 2012]
Variants in Aspergillus fumigatus: E89A (site-directed mutagenesis, the mutant shows a 17% reduction in kcat compared to the wild-type enzyme) [Luk 2011]; E89Q (site-directed mutagenesis, the mutant shows a 400fold reduction in kcat compared to the wild-type enzyme) [Luk 2011]; K174A (site-directed mutagenesis, the mutant shows a 31fold reduction in kcat compared to the wild-type enzyme) [Luk 2011]; K174Q (site-directed mutagenesis, the mutant shows a 20fold reduction in kcat compared to the wild-type enzyme) [Luk 2011]; K174A (mutation of active site catalytic residue Lys174 to Ala results in a 20fold drop in the value of kcat, the Lys174Ala produces an unusual reverse-prenylated product, 3a-(2-methylbut-3-en-2-yl)-1,2,3,3a,8,8a-hexahydropyrrolo[2,3-b]indole-2-carboxylic acid) [Mahmoodi 2013]; M328L (site-directed mutagenesis, the FgaPT2 mutant shows increased activity with L-tyrosine compared to the wild-type enzyme) [Mai 2016]; Y398F (site-directed mutagenesis, the FgaPT2 mutant shows increased activity with L-tyrosine compared to the wild-type enzyme) [Mai 2016]; K174A (site.directed mutagenesis, the mutant FgaPT2 converts tryptophan mainly to a reversely C3-prenylated derivative, while the regularly C4-prenylated tryptophan is detected as a minor product) [Fan 2015a]; molecular modeling-guided site-directed mutagenesis of FgaPT2. FgaPT2 is displayed on the surface of Escherichia coli cells by using autodisplay technique for chemoenzymatic synthesis. Indole-3-propionic acid and L-beta-homotryptophan are tested with the FgaPT2 whole cell biocatalyst, and conversion yields of 30 and 13% are obtained, respectively. Its catalytic efficiency is much higher than that of the purified FgaPT2 in a 24-h assay toward indole-3-propionic acid, overview [Fan 2015a]; E89A (site-directed mutagenesis) [Fan 2015b]; I80F (site-directed mutagenesis) [Fan 2015b]; K174E (site-directed mutagenesis) [Fan 2015b]; K174F (site-directed mutagenesis, the FgaPT2 mutant shows a much higher catalytic activity toward L-tyrosine than L-tryptophan compared to the wild-type. The single mutation on the key amino acid switches the tryptophan C4-prenyltransferase to a tyrosine C3-prenylating enzyme) [Fan 2015b]; K174F/R244E (site-directed mutagenesis) [Fan 2015b]; K174Q (site-directed mutagenesis) [Fan 2015b]; K174W (site-directed mutagenesis) [Fan 2015b]; K174Y (site-directed mutagenesis) [Fan 2015b]; inhibitor screening for L-Tyr prenylation activity, overview [Fan 2015b]; R244D (site-directed mutagenesis) [Fan 2015b]
Variants in Aspergillus fumigatus: R244E (site-directed mutagenesis) [Fan 2015b]; R244N (site-directed mutagenesis) [Fan 2015b]; R244Q (site-directed mutagenesis) [Fan 2015b]; T102C (site-directed mutagenesis) [Fan 2015b]; T102G (site-directed mutagenesis) [Fan 2015b]; T102R (site-directed mutagenesis) [Fan 2015b]; T102S (site-directed mutagenesis) [Fan 2015b]; T102V (site-directed mutagenesis) [Fan 2015b]; I80F (the mutant enzyme shows similar catalytic ability as FgaPT2 toward cyclo-D-Trp-L-Tyr) [Fan 2016]; R244D (the mutant enzyme accepts cyclo-D-Trp-L-Tyr much better than the wild-type enzyme (FgaPT2), product yield of 22.4% compared to 10% for wild-type enzyme. The mutant enzyme does not show activity toward tyrosine and comparable or lower activity with tryptophan than wild-type enzyme (FgaPT2)) [Fan 2016]; R244L (with cyclo-D-Trp-L-Tyr the product yield is 28.2%, which is 2.8-fold of that of wild-type enzyme FgaPT2) [Fan 2016]; R244N (the mutant enzyme accepts cyclo-D-Trp-L-Tyr much better than the wild-type enzyme (FgaPT2), product yield of 47.4% compared to 10% for wild-type enzyme. The mutant enzyme does not show activity toward tyrosine and comparable or lower activity with tryptophan than wild-type enzyme (FgaPT2)) [Fan 2016]; R244Q (the mutant enzyme accepts cyclo-D-Trp-L-Tyr much better than the wild-type enzyme (FgaPT2), product yield of 44.1% compared to 10% for wild-type enzyme. The mutant enzyme does not show activity toward tyrosine and comparable or lower activity with tryptophan than wild-type enzyme (FgaPT2)) [Fan 2016]
Subunits in Aspergillus fumigatus: dimer (2 * 52500, about, amino acid sequence calculation, 2 * 57000, recombinant His6-tagged enzyme, SDS-PAGE) [Unsoeld 2005]; monomer [Kremer 2008]
Molecular weight in Aspergillus fumigatus: 52500 Da (2 * 52500, about, amino acid sequence calculation, 2 * 57000, recombinant His6-tagged enzyme, SDS-PAGE) [Unsoeld 2005]; 57000 Da (2 * 52500, about, amino acid sequence calculation, 2 * 57000, recombinant His6-tagged enzyme, SDS-PAGE) [Unsoeld 2005]; 86000-91000 Da (gel filtration) [Unsoeld 2005]; 57000 Da (SDS-PAGE) [Steffan 2007]; 50000 Da (determined by SDS-PAGE) [Kremer 2008]; 54000 Da (calculated for His6-7-DMATS) [Kremer 2008]; 65000 Da (determined by gel filtration) [Kremer 2008]
pH optimum in Aspergillus fumigatus: 7.5 (assay at) [Unsoeld 2005, Yu 2011, Yu 2012, Mai 2016, Miyamoto 2014, Fan 2015b, Fan 2015c]; 7.5 (enzyme assay) [Kremer 2008]
Temperature optimum in Aspergillus fumigatus: 30 °C (assay at) [Unsoeld 2005, Yu 2011]; 37 °C (enzyme assay) [Kremer 2008]; 30-37 °C (assay at) [Yu 2012]; 37 °C (assay at) [Liebhold 2012, Mai 2016, Miyamoto 2014, Fan 2015b, Fan 2015c]
Thermal stability in Aspergillus fumigatus: 37 °C (purified enzyme, pH 7.5, 4 h, 20% activity remaining) [Mai 2016]
Crystal structure in Aspergillus fumigatus: x-ray structure of DMATS, determined at a resolution of 1.76 A is reported. A complex of DMATS with its substrate L-tryptophan and with an analogue of its isoprenoid substrate dimethylallyl diphosphate reveals the structural basis of this enzyme-catalyzed Friedel-Crafts reaction, showing strict regiospecificity for position 4 of the indole nucleus of tryptophan as well as unusual independence of the presence of Mg2+ ions. The 3D structure of DMATS belongs to a rare alpha/beta barrel fold, called prenyltransferase barrel, that is present in a small group of bacterial enzymes with no sequence similarity to DMATS [Metzger 2009]; crystal structure analysis [Fan 2015a]; the crystal structure of FgaPT2 (4-DMATS) is determined as a complex with its aromatic substrate L-tryptophan and with dimethylallyl S-thiolodiphosphate (DMSPP), an analogue of its isoprenoid substrate dimethylallyl diphosphate, X-ray structural analysis and three-dimensional structural modeling [Miyamoto 2014]
Cloning in Aspergillus fumigatus: gene fgaPT2, DNA and amino acid sequence determination and analysis, overexpression of His6-tagged enzyme in Saccharomyces cerevisiae INVSc1 [Unsoeld 2005]; expressed in Escherichia coli BL21(DE3) pLysS cells [Steffan 2007]; into pGEM-T and subsequently into pQE60 for expression in Escherichia coli XL1 Blue MRF cells [Kremer 2008]; expressed as a recombinant protein [Ruan 2009]; overexpressed in Escherichia coli as a C-terminal His-tagged fusion protein [Luk 2009]; expressed as a His-tagged fusion protein [Metzger 2009]; recombinant expression [Yu 2011]; expression of His-tagged 4-DMATS in Escherichia coli strains XL1 Blue or M15 or in Saccharomyces cerevisiae strain INVSc1 [Yu 2012]; gene 4-DMATS, sequence comparison [Miyamoto 2014]; gene 4-DMTAS, recombinant overexpression in Escherichia coli strain BL21 (DE3)pLysS [Fan 2015b]; expression in Escherichia coli [Fan 2016]
Purification in Aspergillus fumigatus: recombinant His6-tagged enzyme to near homogeneity from Saccharomyces cerevisiae by nickel affinity chromatography [Unsoeld 2005]; Ni-NTA agarose chromatography [Steffan 2007]; His6-7-DMATS is purified with Ni-NTA agarose [Kremer 2008]; using Ni-NTA chromatography [Metzger 2009]; recombinant enzyme [Yu 2011]; recombinant His-tagged 4-DMATS from Escherichia coli strain BL21 or Saccharomyces cerevisiae strain INVSc1 by nickel affinity chromatography [Yu 2012]
Application in Aspergillus fumigatus: biotechnology (the combination of the two dimethylallyltryptophan synthases FgaPT2 and 7-DMATS (EC 2.5.1.34 and EC 2.5.1.80) can be successfully used for chemoenzymatic synthesis of the diprenylated derivatives. The potential of recombinant enzymes from secondary metabolite biosynthesis as promising tools for the production of designed compounds is demonstrated) [Ruan 2009]; synthesis (prenyltransferases of the DMATS superfamily are successfully used for production of prenylated compounds including analogues of their natural substrates such as simple indoles, tryptophan-containing cyclic dipeptides, and tyrosine derivatives, overview) [Yu 2012]; prenyltransferases of the dimethylallyl-tryptophan synthase superfamily catalyze Friedel-Crafts alkylation with high flexibility for aromatic substrates, but the high specificity for dimethylallyl diphosphate prohibits their application as biocatalysts [Liebhold 2012]; synthesis (possibility of producing prenylated analogues of ardeemin fumiquinazoline, a precursor of the multidrug resistance (MDR) export pump inhibitor ardeemin, by using dimethylallydiphosphate transferase enzymes, e.g. 4-DMATS, overview) [Mai 2016]
Names used in Aspergillus fumigatus: dimethylallyltryptophan synthase [Unsoeld 2005, Steffan 2009, Ruan 2009, Luk 2009, Metzger 2009]; FgaPT2 [Unsoeld 2005, Steffan 2007, Steffan 2009, Ruan 2009, Yu 2011, Luk 2011, Yu 2012, Liebhold 2012, Mahmoodi 2013, Mai 2016, Fan 2015a, Miyamoto 2014, Fan 2015b, Fan 2015c, Mori 2020]; 4-dimethylallyltryptophan synthase [Steffan 2007]; 7-dimethylallyltryptophan synthase [Kremer 2008]; 7-DMATS [Kremer 2008]; DMAT synthase [Luk 2009]; DMATS [Metzger 2009]; 4-DMATS [Yu 2012, Mahmoodi 2013, Mai 2016, Miyamoto 2014, Fan 2015b]; C4-prenyltransferase [Liebhold 2012]; dimethylallyl-tryptophan synthase [Liebhold 2012]; tryptophan C4-PT [Fan 2015a]; tryptophan C4-prenyltransferase [Fan 2015c]; tryptophan C4-prenyltransferase FgaPT2 [Fan 2016]

Protein in Claviceps purpurea: studied in [Gebler 1992, Tsai 1995, Schwarzer 2012, Yu 2012]; dmaW (M1WA41) [Rudolf 2013]
Reaction and mechanism in Claviceps purpurea: dimethylallyl diphosphate + L-tryptophan = diphosphate + 4-(3-methylbut-2-enyl)-L-tryptophan (enzyme-catalyzed sigmatropic process in the C-4 prenylation of indole alkaloids, an initial reverse prenylation of tryptophan at C-3 with dimethylallyl diphosphate, the subsequent Cope rearrangement shifts the prenyl moiety to the C-4 position and re-aromatization gives dimethylallyltryptophan, reaction mechanism,overview) [Schwarzer 2012]; dimethylallyl diphosphate + L-tryptophan = diphosphate + 4-(3-methylbut-2-enyl)-L-tryptophan (catalytic reaction mechanism, overview) [Rudolf 2013]; dimethylallyl diphosphate + L-tryptophan = diphosphate + 4-(3-methylbut-2-enyl)-L-tryptophan (ability of dimethylallyltryptophan synthase to prenylate at five different sites on the indole nucleus, with normal and reverse prenylation at one of the sites, is consistent with a dissociative electrophilic alkylation of the indole ring, where orientation of the substrates within the active site and substituent electronic effects determine the position and type of prenylation) [Rudolf 2013]
Natural substrates and products in Claviceps purpurea: dimethylallyl diphosphate + L-tryptophan -> diphosphate + L-4-(gamma,gamma-dimethylallyl)tryptophan [Tsai 1995]; dimethylallyl diphosphate + L-tryptophan -> diphosphate + 4-(3-methylbut-2-enyl)-L-tryptophan [Schwarzer 2012, Rudolf 2013, Yu 2012]; dimethylallyl diphosphate + L-tryptophan -> diphosphate + 4-(3-methylbut-2-enyl)-L-tryptophan (dimethylallyltryptophan synthase catalyzes both normal and reverse prenylation at C3 of the indole ring and normal prenylation of N1) [Rudolf 2013]; 4-DMATS catalyzes normal prenylation at C4 of L-tryptophan. When C4 is blocked, 4-DMATS catalyzes alkylation at all of the activated positions, except weakly activated C6, depending on the electron-donating properties of the blocking substituent. In addition, both normal and reverse prenylation is seen at C3 for 4-methyltryptophan. The high regioselectivity for C4 alkylation with the normal substrates suggests that binding and catalysis of a single conformation has been optimized for synthesis of 4-dimethylallyltryptophan, but when alkylation at C4 is blocked, alkylation from other conformations becomes competitive [Rudolf 2013]; DmaW catalyzes prenylation of L-tryptophan at C-4 of the indole ring and function as 4-DMATS [Yu 2012]
Substrates and products in Claviceps purpurea: dimethylallyl diphosphate + L-tryptophan -> diphosphate + L-4-(gamma,gamma-dimethylallyl)tryptophan [Gebler 1992]; normal prenylation at C-4 of tryptophan is catalyzed by dimethylallyltryptophan synthase, the enzyme forms a C-C bond at the least nucleophilic position (C-4) of the indole core, instead of the highly nucleophilic positions C-2 and C-3 [Schwarzer 2012]; dimethylallyl diphosphate + 4-amino-L-tryptophan -> diphosphate + ? (an alternate substrate, giving normal prenylation at C5 and C7, shows 0.81% of the activity with L-tryptophan; product: the reaction with 4-methoxytryptophan gives five products, analysis, overview) [Rudolf 2013]; dimethylallyl diphosphate + 4-amino-L-tryptophan -> diphosphate + 4-amino-5-(3-methylbut-2-en-1-yl)-L-tryptophan [Rudolf 2013]; dimethylallyl diphosphate + 4-methoxy-L-tryptophan -> diphosphate + 5-(3-methylbut-2-enyl)4-methoxy-L-tryptophan (an alternate substrate, giving normal prenylation at C5 as the major product, shows 0.17% of the activity with L-tryptophan; product: the reaction with 4-methoxytryptophan gives four products, analysis, overview) [Rudolf 2013]; dimethylallyl diphosphate + 4-methoxy-L-tryptophan -> diphosphate + 4-methoxy-3a-(2-methylbut-3-en-2-yl)-1,2,3,3a,8,8a-hexahydropyrrolo[2,3-b]indole-2-carboxylic acid + 4-methoxy-3a-(3-methylbut-2-en-1-yl)-1,2,3,3a,8,8a-hexahydropyrrolo[2,3-b]indole-2-carboxylic acid + 4-methoxy-5-(3-methylbut-2-en-1-yl)-L-tryptophan + 4-methoxy-1-(3-methylbut-2-en-1-yl)-L-tryptophan [Rudolf 2013]; dimethylallyl diphosphate + 4-methyl-L-tryptophan -> diphosphate + ? (an alternate substrate and competitive inhibitor, shows 0.28% of the activity with L-tryptophan; product: the reaction with 4-methyltryptophan gives four products, analysis, overview) [Rudolf 2013]; dimethylallyl diphosphate + 4-methyl-L-tryptophan -> diphosphate + 4-methyl-3a-(2-methylbut-3-en-2-yl)-1,2,3,3a,8,8a-hexahydropyrrolo[2,3-b]indole-2-carboxylic acid + 4-methyl-3a-(3-methylbut-2-en-1-yl)-1,2,3,3a,8,8a-hexahydropyrrolo[2,3-b]indole-2-carboxylic acid + 4-methyl-5-(3-methylbut-2-en-1-yl)-L-tryptophan + 4-methyl-1-(3-methylbut-2-en-1-yl)-L-tryptophan [Rudolf 2013]; dimethylallyl diphosphate + L-tryptophan -> diphosphate + 4-(3-methylbut-2-enyl)-L-tryptophan (L-tryptophan is the preferred substrate) [Rudolf 2013]; 4-DMATS catalyzes normal or reverse prenylation of tryptophan and C4-substituted analogues at five different sites on the indole ring, N1, C3, C4, C5, and C7, depending on the substituent [Rudolf 2013]
Substrates and products in Claviceps purpurea: 4-methyltryptophan is an alternate substrate for 4-DMATS [Rudolf 2013]
Metals and ions in Claviceps purpurea: Ca2+ (maximal stimulation at 4-10 mM) [Gebler 1992]; Mg2+ (maximal stimulation at 4-10 mM) [Gebler 1992]; Mg2+ (required) [Rudolf 2013]; Ca2+ (required) [Yu 2012]
Inhibitors (-) in Claviceps purpurea: 4-methyl-DL-tryptophan (a competitive substrate inhibitor) [Rudolf 2013]; 4-methyltryptophan (4-methyltryptophan is a competitive dead-end analogue of tryptophan used in kinetic studies of 4-DMATS) [Rudolf 2013]
KM in Claviceps purpurea: 0.008 mM for dimethylallyl diphosphate (pH 7.8, 30°C, in presence of 4 mM CaCl2) [Gebler 1992]; 0.012 mM for L-tryptophan (pH 7.8, 30°C, in presence of 4 mM MgCl2) [Gebler 1992]; 0.014 mM for dimethylallyl diphosphate [Gebler 1992]; 0.017 mM for L-tryptophan (pH 7.8, 30°C, in presence of 4 mM CaCl2) [Gebler 1992]; 0.04 mM for L-tryptophan (pH 7.8, 30°C) [Gebler 1992]; Michaelis-Menten kinetics for tryptophan and its 4-substituted analogues [Rudolf 2013]; 0.017 mM for 4-amino-L-tryptophan (pH 8.0, 30°C, recombinant His-tagged 4-DMATS) [Rudolf 2013]; 0.02 mM for L-tryptophan (pH 8.0, 30°C, recombinant His-tagged 4-DMATS) [Rudolf 2013]; 0.089 mM for 4-methyl-L-tryptophan (pH 8.0, 30°C, recombinant His-tagged 4-DMATS) [Rudolf 2013]; 0.25 mM for 4-methoxy-L-tryptophan (pH 8.0, 30°C, recombinant His-tagged 4-DMATS) [Rudolf 2013]; kinetics analysis, overview [Yu 2012]
kcat in Claviceps purpurea: 0.42 s-1 for 4-amino-L-tryptophan (pH 8.0, 30°C, recombinant His-tagged 4-DMATS) [Rudolf 2013]; 0.75 s-1 for 4-methyl-L-tryptophan (pH 8.0, 30°C, recombinant His-tagged 4-DMATS) [Rudolf 2013]; 1.3 s-1 for 4-methoxy-L-tryptophan (pH 8.0, 30°C, recombinant His-tagged 4-DMATS) [Rudolf 2013]; 60 s-1 for L-tryptophan (pH 8.0, 30°C, recombinant His-tagged 4-DMATS) [Rudolf 2013]
kcat/KM in Claviceps purpurea: 5.1 mM-1 s-1 for 4-methoxy-L-tryptophan (pH 8.0, 30°C, recombinant His-tagged 4-DMATS) [Rudolf 2013]; 8.5 mM-1 s-1 for 4-methyl-L-tryptophan (pH 8.0, 30°C, recombinant His-tagged 4-DMATS) [Rudolf 2013]; 25 mM-1 s-1 for 4-amino-L-tryptophan (pH 8.0, 30°C, recombinant His-tagged 4-DMATS) [Rudolf 2013]; 3100 mM-1 s-1 for L-tryptophan (pH 8.0, 30°C, recombinant His-tagged 4-DMATS) [Rudolf 2013]
Specific activity in Claviceps purpurea: 0.5 µmol/min/mg [Gebler 1992]
Function in Claviceps purpurea: metabolism (4-DMATS catalyzes the first step in the biosynthesis of ergot alkaloids) [Schwarzer 2012]; evolution (all of the members of the structurally related dimethylallyltryptophan synthase family show a common mechanism for prenylation of tryptophan) [Rudolf 2013]; evolution (collectively a family of enzymes, the dimethylallyl tryptophan synthases (DMATS) catalyze alkylation of the indole ring in tryptophan or tryptophan-containing dipeptides at positions N1, C2, C3, C4, C5, C6, or C7 by dimethylallyl diphosphate (DMAPP) to give the different naturally occurring carbon skeletons. The dimethylallyl moiety can be attached at C1' (normal prenylation) or C3' (reverse prenylation), further increasing structural diversity) [Rudolf 2013]; metabolism (4-DMATS catalyzes the normal prenylation of tryptophan at C4 by DMAPP as the first committed step in ergot alkaloid biosynthesis) [Rudolf 2013]; physiological function (the aromatic prenyltransferase dimethylallyltryptophan synthase in Claviceps purpurea catalyzes the normal prenylation of tryptophan at C4 of the indole nucleus in the first committed step of ergot alkaloid biosynthesis) [Rudolf 2013]; evolution (the enzyme belongs to the DMATS superfamily. The members of the DMATS superfamily contain no DDxxD motifs, which are essential for binding of prenyl diphosphate via metal ions, for example, Mg2+ or Mn2+, in trans prenyltransferases) [Yu 2012]
Source tissue in Claviceps purpurea: mycelium [Gebler 1992]
Subunits in Claviceps purpurea: dimer (alpha2, 2 * 53000, SDS-PAGE) [Gebler 1992]; x * 51824, calculation from nucleotide sequence [Tsai 1995]
Molecular weight in Claviceps purpurea: 53000 Da (alpha2, 2 * 53000, SDS-PAGE) [Gebler 1992]; 105000 Da (gel filtration) [Gebler 1992]; 51824 Da (x * 51824, calculation from nucleotide sequence) [Tsai 1995]
pH optimum in Claviceps purpurea: 7.5 [Gebler 1992]; 8 (assay at) [Rudolf 2013]; 7.5 (assay at) [Yu 2012]
Temperature optimum in Claviceps purpurea: 22 °C (assay at room temperature) [Schwarzer 2012]; 30 °C (assay at) [Rudolf 2013]; 30-37 °C (assay at) [Yu 2012]
Storage in Claviceps purpurea: -20°C, glycerol-containing buffer, stable for more than 6 months [Gebler 1992]
Cloning in Claviceps purpurea: expression in Saccharomyces cerevisiae [Tsai 1995]; expression of His-tagged 4-DMATS in Escherichia coli strain BL21 Star (DE3) [Rudolf 2013]; recombinant expression of the soluble enzyme in Escherichia coli strain BL21 Star (DE3) [Rudolf 2013]; expression of His-tagged 4-DMATS in Escherichia coli strains XL1 Blue or M15 or in Saccharomyces cerevisiae strain INVSc1 [Yu 2012]
Purification in Claviceps purpurea: recombinant His-tagged 4-DMATS from Escherichia coli strain BL21 Star (DE3) by nickel affinity chromatography and dialysis [Rudolf 2013]; recombinant His-tagged 4-DMATS from Escherichia coli strain BL21 or Saccharomyces cerevisiae strain INVSc1 by nickel affinity chromatography [Yu 2012]
Application in Claviceps purpurea: synthesis (prenyltransferases of the DMATS superfamily are successfully used for production of prenylated compounds including analogues of their natural substrates such as simple indoles, tryptophan-containing cyclic dipeptides, and tyrosine derivatives, overview) [Yu 2012]
Names used in Claviceps purpurea: 4-DMATS [Rudolf 2013, Yu 2012]; DmaW [Yu 2012]

References:
[Gebler 1992] Gebler, J.C.; Poulter, C.D. Purification and characterization of dimethylallyl tryptophan synthase from Claviceps purpurea (1992), Arch. Biochem. Biophys., 296, 308-313.
[Tsai 1995] Tsai, H.F.; Wang, H.; Gebler, J.C.; Poulter, C.D.; Schardl, C.L. The Claviceps purpurea gene encoding dimethylallyltryptophan synthase, the committed step for ergot alkaloid biosynthesis (1995), Biochem. Biophys. Res. Commun., 216, 119-125.
[Unsoeld 2005] Unsoeld, I.A.; Li, S.M. Overproduction, purification and characterization of FgaPT2, a dimethylallyltryptophan synthase from Aspergillus fumigatus (2005), Microbiology, 151, 1499-1505.
[Steffan 2007] Steffan, N.; Unsoeld, I.A.; Li, S.M. Chemoenzymatic synthesis of prenylated indole derivatives by using a 4-dimethylallyltryptophan synthase from Aspergillus fumigatus (2007), ChemBioChem, 8, 1298-1307.
[Kremer 2008] Kremer, A.; Li, S.M. Potential of a 7-dimethylallyltryptophan synthase as a tool for production of prenylated indole derivatives (2008), Appl. Microbiol. Biotechnol., 79, 951-961.
[Steffan 2009] Steffan, N.; Li, S.M. Increasing structure diversity of prenylated diketopiperazine derivatives by using a 4-dimethylallyltryptophan synthase (2009), Arch. Microbiol., 191, 461-466.
[Ruan 2009] Ruan, H.L.; Stec, E.; Li, S.M. Production of diprenylated indole derivatives by tandem incubation of two recombinant dimethylallyltryptophan synthases (2009), Arch. Microbiol., 191, 791-795.
[Luk 2009] Luk, L.Y.; Tanner, M.E. Mechanism of dimethylallyltryptophan synthase: evidence for a dimethylallyl cation intermediate in an aromatic prenyltransferase reaction (2009), J. Am. Chem. Soc., 131, 13932-13933.
[Metzger 2009] Metzger, U.; Schall, C.; Zocher, G.; Unsoeld, I.; Stec, E.; Li, S.M.; Heide, L.; Stehle, T. The structure of dimethylallyl tryptophan synthase reveals a common architecture of aromatic prenyltransferases in fungi and bacteria (2009), Proc. Natl. Acad. Sci. USA, 106, 14309-14314.
[Schwarzer 2012] Schwarzer, D.; Gritsch, P.; Gaich, T. Mimicking dimethylallyltryptophan synthase: experimental evidence for a biosynthetic cope rearrangement process (2012), Angew. Chem. Int. Ed. Engl., 51, 11514-11516.
[Yu 2011] Yu, X.; Xie, X.; Li, S.M. Substrate promiscuity of secondary metabolite enzymes: prenylation of hydroxynaphthalenes by fungal indole prenyltransferases (2011), Appl. Microbiol. Biotechnol., 92, 737-748.
[Luk 2011] Luk, L.Y.; Qian, Q.; Tanner, M.E. A cope rearrangement in the reaction catalyzed by dimethylallyltryptophan synthase? (2011), J. Am. Chem. Soc., 133, 12342-12345.
[Rudolf 2013] Rudolf, J.D.; Wang, H.; Poulter, C.D. Multisite prenylation of 4-substituted tryptophans by dimethylallyltryptophan synthase (2013), J. Am. Chem. Soc., 135, 1895-1902.
[Yu 2012] Yu, X.; Li, S.M. Prenyltransferases of the dimethylallyltryptophan synthase superfamily (2012), Methods Enzymol., 516, 259-278.
[Liebhold 2012] Liebhold, M.; Xie, X.; Li, S.M. Expansion of enzymatic Friedel-Crafts alkylation on indoles: acceptance of unnatural beta-unsaturated allyl diphospates by dimethylallyl-tryptophan synthases (2012), Org. Lett., 14, 4882-4885.
[Mahmoodi 2013] Mahmoodi, N.; Qian, Q.; Luk, L.; Tanner, M. Rearrangements in the mechanisms of the indole alkaloid prenyltransferases (2013), Pure Appl. Chem., 85, 1935-1948.
[Mai 2016] Mai, P.; Zocher, G.; Ludwig, L.; Stehle, T.; Li, S. Actions of tryptophan prenyltransferases toward fumiquinazolines and their potential application for the generation of prenylated derivatives by combining chemical and chemoenzymatic syntheses (2016), Adv. Synth. Catal., 358, 1639 -1653.
[Fan 2015a] Fan, A.; Winkelblech, J.; Li, S.M. Impacts and perspectives of prenyltransferases of the DMATS superfamily for use in biotechnology (2015), Appl. Microbiol. Biotechnol., 99, 7399-7415.
[Miyamoto 2014] Miyamoto, K.; Ishikawa, F.; Nakamura, S.; Hayashi, Y.; Nakanishi, I.; Kakeya, H. A 7-dimethylallyl tryptophan synthase from a fungal Neosartorya sp.: biochemical characterization and structural insight into the regioselective prenylation (2014), Bioorg. Med. Chem., 22, 2517-2528.
[Fan 2015b] Fan, A.; Zocher, G.; Stec, E.; Stehle, T.; Li, S.M. Site-directed mutagenesis switching a dimethylallyl tryptophan synthase to a specific tyrosine C3-prenylating enzyme (2015), J. Biol. Chem., 290, 1364-1373.
[Fan 2015c] Fan, A.; Xie, X.; Li, S.M. Tryptophan prenyltransferases showing higher catalytic activities for Friedel-Crafts alkylation of o- and m-tyrosines than tyrosine prenyltransferases (2015), Org. Biomol. Chem., 13, 7551-7557.
[Fan 2016] Fan, A.; Li, S.M. Saturation mutagenesis on Arg244 of the tryptophan C4-prenyltransferase FgaPT2 leads to enhanced catalytic ability and different preferences for tryptophan-containing cyclic dipeptides (2016), Appl. Microbiol. Biotechnol., 100, 5389-5399 .
[Mori 2020] Mori, T. Enzymatic studies on aromatic prenyltransferases (2020), J. Nat. Med., 74, 501-512 .